GPSM2: pathway-derived functional interactions
Reactome functional interaction network. Organism: Homo sapiens.

GPSM2 inhibits (-) [inhibition] GNAI1, GNAI2, GNAI3, GNAO1, GNG10, GNG12, GNG13, GNG2, GNG3, GNG4, GNG5, GNG7, GNG8, GNGT1, GNGT2.